OCA2 (SGD:S000005001)
Organism: Saccharomyces cerevisiae S288C
Type: Gene Ontology causal activity model

Annotated activities:
- OCA2 has no recorded biological process [no data found: GO_REF:0000015]
- OCA2 has no recorded molecular function [no data found: GO_REF:0000015]
Other statements:
- OCA2 (located in cytoplasm) [high throughput direct assay: PMID 14562095]